ACAD11 protein (gene ACAD11, UniProt Q08AE9, HMDBP11376, locus 3q22.1)

Organism: Homo sapiens
General function: Involved in oxidoreductase activity, acting on the CH-CH group of donors
Domains: Acyl-CoA_dh_1 (PF00441), Acyl-CoA_dh_M (PF02770)

Associated metabolites:
Palmityl-CoA; Heptadecanoyl CoA; Stearoyl-CoA; Eicosanoyl-CoA; Acetyl-CoA; Propionyl-CoA; Butyryl-CoA; Pentanoyl-CoA; Heptanoyl-CoA; Octanoyl-CoA; Nonanoyl-CoA; Decanoyl-CoA (n-C10:0CoA); Undecanoyl-CoA; Lauroyl-CoA; Tetracosanoyl-CoA; Crotonoyl-CoA; Glutaconyl-CoA; trans-2-Hexenoyl-CoA; (2E)-Octenoyl-CoA; (2E)-Decenoyl-CoA; (2E)-Tetradecenoyl-CoA; 3Z-dodecenoyl-CoA; (2E)-Dodecenoyl-CoA; Isobutyryl-CoA; 2-Methylhexanoyl-CoA; Isovaleryl-CoA; Pristanoyl-CoA; 2-Methylbutyryl-CoA; Acrylyl-CoA; (2E)-Hexadecenoyl-CoA; trans-Octadec-2-enoyl-CoA; Hexanoyl-CoA

Gene Ontology:
Function: catalytic activity; acyl-coa dehydrogenase activity; oxidoreductase activity, acting on the ch-ch group of donors; oxidoreductase activity
Process: metabolic process; oxidation reduction

References:
PMID 15489334